A human signalling or metabolic network element (an asterisk marks a variant)

Definition
PtdSer(inner) -- scramblase -> PtdSer(outer)

Steps
1. PtdSer(inner) (Phosphatidylserine) is converted or moved to PtdSer(outer) (Phosphatidylserine) by scramblase (XKR8, XKR9, XKR4, ANO6, ANO3, ANO4, ANO5, ANO7, ANO9).

Metabolites
* Phosphatidylserine (C02737)

Genes
* XKR8; XK related 8 (GeneID 55113)
* XKR9; XK related 9 (GeneID 389668)
* XKR4; XK related 4 (GeneID 114786)
* ANO6; anoctamin 6 (GeneID 196527)
* ANO3; anoctamin 3 (GeneID 63982)
* ANO4; anoctamin 4 (GeneID 121601)
* ANO5; anoctamin 5 (GeneID 203859)
* ANO7; anoctamin 7 (GeneID 50636)
* ANO9; anoctamin 9 (GeneID 338440)

The network described above: Exposure of phosphatidylserine to the outer leaflet
KEGG network element N01753, Homo sapiens
Type: Reference

Network maps
* Efferocytosis (nt06535)

Pathways
* Efferocytosis (hsa04148)

References
* Kawano M and Nagata S. Efferocytosis and autoimmune disease. Int Immunol 30:551-558 (2018) PMID:30165442
* Lemke G. How macrophages deal with death. Nat Rev Immunol 19:539-549 (2019) PMID:31019284
* Lemke G. Phosphatidylserine Is the Signal for TAM Receptors and Their Ligands. Trends Biochem Sci 42:738-748 (2017) PMID:28734578
